Organism: Mycolicibacterium vanbaalenii (strain DSM 7251 / JCM 13017 / BCRC 16820 / KCTC 9966 / NRRL B-24157 / PYR-1) (Mycobacterium vanbaalenii)

Sub-pathway: L-isoleucine from 2-oxobutanoate
Step 2 of 4: Ketol-acid reductoisomerase (NADP(+)), gene ilvC (Mvan_2124), UniProt A1T6Y9, EC 1.1.1.86
  (2R)-2,3-dihydroxy-3-methylbutanoate + NADP(+) = (2S)-2-acetolactate + NADPH + H(+) [RHEA:22068]
  (2R,3R)-2,3-dihydroxy-3-methylpentanoate + NADP(+) = (S)-2-ethyl-2-hydroxy-3-oxobutanoate + NADPH + H(+) [RHEA:13493]
  Cofactors: Mg(2+)
  Function: Involved in the biosynthesis of branched-chain amino acids (BCAA). Catalyzes an alkyl-migration followed by a ketol-acid reduction of (S)-2-acetolactate (S2AL) to yield (R)-2,3-dihydroxy-isovalerate. In the isomerase reaction, S2AL is rearranged via a Mg-dependent methyl migration to produce 3-hydroxy-3-methyl-2-ketobutyrate (HMKB). In the reductase reaction, this 2-ketoacid undergoes a metal-dependent reduction by NADPH to yield (R)-2,3-dihydroxy-isovalerate.
  Evidence for the pathway: by sequence model

Pathway: L-isoleucine biosynthesis (amino-acid biosynthesis) in Mycolicibacterium vanbaalenii (strain DSM 7251 / JCM 13017 / BCRC 16820 / KCTC 9966 / NRRL B-24157 / PYR-1) (Mycobacterium vanbaalenii).
